Organism: Homo sapiens
Source: UniProt keyword, keyword

Members (7):
- ACSL4, AMMECR1, COL4A3, COL4A4, COL4A5, KCNE5, MYH9

Category: Alport syndrome